S-Formylmycothiol (cpd04106) in ModelSEED biochemistry

formula C18H30N2O13S, charge 0, mass 514.0; SMILES CC(=O)N[C@@H](CSC=O)C(=O)N[C@H]1[C@@H](O[C@@H]2[C@H](O)[C@H](O)[C@@H](O)[C@H](O)[C@H]2O)O[C@H](CO)[C@@H](O)[C@@H]1O; InChIKey JFPVMCRFDBEEHF-QFVXKRNMSA-N

Synonyms: (1S,2R,3R,4S,5S,6R)-2,3,4,5,6-pentahydroxycyclohexyl 2-[(N-acetyl-S-formyl-L-cysteinyl)amino]-2-deoxy-alpha-D-glucopyranoside; 1D-1-O-[2-(N-acetyl-S-formyl-L-cysteinamido)-2-deoxy-alpha-D-glucopyranosyl]-myo-inositol; MSCH2OH

KEGG C06718; MetaCyc CPD1G-121; ChEBI 15735

Formed in:
- NAD + Formaldehyde + Mycothiol <=> NADH + H+ + S-Formylmycothiol (rxn03618, EC 1.2.1.-, 1.2.1.66)
- NAD + S-(Hydroxymethyl)mycothiol <=> NADH + H+ + S-Formylmycothiol (rxn15991, EC 1.1.1.306)
Consumed in:
- H2O + S-Formylmycothiol => Formate + H+ + Mycothiol (rxn26555)